Organism: Homo sapiens

Steps in order:

Reaction 1: RUNX3 binds the RUNX1 promoter
Reaction: RUNX3:CBFB + RUNX1 gene (LOC100506403) → RUNX3:CBFB:RUNX1 gene
Location: nucleoplasm
RUNX3, presumably associated with CBFB, binds Runx response elements in the distal (P1) promoter of the RUNX1 gene (Spender et al. 2005). All RUNX family members contain Runx response elements in their promoters (Levanon and Groner 2004).
Where:
  RUNX3:CBFB = complex of RUNX3, CBFB
  RUNX3:CBFB:RUNX1 gene = complex of RUNX3:CBFB, RUNX1 gene (LOC100506403)
Evidence (PubMed): 15156175, 15688019
Follows, from another pathway: CBFB binds RUNX3
Leads to: step 2

Reaction 2: RUNX1 gene expression is inhibited by RUNX3
Reaction: RUNX1 gene (LOC100506403) [nucleoplasm] → RUNX1 mRNA [cytosol]
Inhibited by: RUNX3:CBFB:RUNX1 gene [nucleoplasm] (active unit: RUNX3:CBFB)
Transcription of the RUNX1 gene is repressed by binding of RUNX3 to Runx response elements in the distal (P1) promoter of RUNX1. Expression of RUNX3 is therefore mutually exclusive with expression of RUNX1 in human B cells (Spender et al. 2005).
Evidence (PubMed): 15688019

Participating genes (4): CBFB, LOC100506403, RUNX1, RUNX3

Pathway: RUNX3 regulates RUNX1-mediated transcription
Reactome R-HSA-8951911

Part of: Transcriptional regulation by RUNX3

RUNX3 binds to Runx response elements in the distal (P1) promoter of the RUNX1 gene, repressing RUNX1 transcription (Spender et al. 2005).
Evidence (PubMed): 15688019